One subsystem of Ankrah2021 - Genome scale metabolic model of Drosophila gut microbe Acetobacter fabarum (BioModels MODEL2002040002), a genome-scale metabolic model of Acetobacter fabarum: 1 reaction and 1 gene.

reaction | equation | compartment | EC | gene rule | PMID
Beta-N-acetylhexosaminidase, cytosol | N,N'-diacetylchitobiose + H2O => 2 N-Acetyl-D-glucosamine | cytoplasm | 3.2.1.52 | fig|1670660.4.peg.3154 | -

Subsystem: Amino sugar and nucleotide sugar metabolism